GR-SC65 suppresses the PM-induced ROS-dependent apoptosis pathway
Germinated Rhynchosia nulubilis Fermented with Lactobacillus pentosus SC65 Reduces Particulate Matter Induced Type II Alveolar Epithelial Apoptotic Cell Death. Hye-Ji Lee, et al. Int J Mol Sci. 2021 Apr;22(7):3660. PMC8038076, F8

GR-SC65 suppresses the PM-induced ROS-dependent apoptosis pathway. GR-SC65 suppresses PM-induced ROS (hydrogen peroxide, superoxide anions, and hydroxyl radicals). The levels of BCL-2 proteins are upregulated by GR-SC65. GR-SC65 also inhibits the activation of BAX, caspase-9, caspase-3, and PARP, all downstream signaling molecules. The brown arrow indicates the inhibitory activity of GR-SC65 through the PM-induced ROS-mediated apoptosis pathway. PM, particulate matter; ROS, reactive oxygen species; PAHs, polycyclic aromatic hydrocarbons; PARP, poly (ADP-ribose) polymerase; NOX2, NADPH oxidase 2.

Candidate Homo sapiens genes, from OCR of the figure and alias matching: TRAF2, TRAF6, APP
